Pathway: lipoprotein biosynthesis (signal peptide cleavage)
Organism: Staphylococcus epidermidis (strain ATCC 12228 / FDA PCI 1200)

Class: Protein modification

Member: Lipoprotein signal peptidase, gene lspA (SE_0871), UniProt Q8CPK0, EC 3.4.23.36
  Release of signal peptides from bacterial membrane prolipoproteins. Hydrolyzes -Xaa-Yaa-Zaa-|-(S,diacylglyceryl)Cys-, in which Xaa is hydrophobic (preferably Leu), and Yaa (Ala or Ser) and Zaa (Gly or Ala) have small, neutral side chains.
  Location: Cell membrane; Multi-pass membrane protein
  Function: This protein specifically catalyzes the removal of signal peptides from prolipoproteins.
  Evidence for the pathway: by sequence model
